Organism: Nitrosococcus oceani (strain ATCC 19707 / BCRC 17464 / JCM 30415 / NCIMB 11848 / C-107)

Sub-pathway: chorismate from D-erythrose 4-phosphate and phosphoenolpyruvate
Step 2 of 7: 3-dehydroquinate synthase, gene aroB (Noc_0253), UniProt Q3JEG3, EC 4.2.3.4
  7-phospho-2-dehydro-3-deoxy-D-arabino-heptonate = 3-dehydroquinate + phosphate [RHEA:21968]
  Cofactors: Co(2+), Zn(2+), NAD(+)
  Location: Cytoplasm
  Function: Catalyzes the conversion of 3-deoxy-D-arabino-heptulosonate 7-phosphate (DAHP) to dehydroquinate (DHQ).
  Evidence for the pathway: by sequence model
Step 3 of 7: 3-dehydroquinate dehydratase, gene aroQ (Noc_1053), UniProt Q3JC85, EC 4.2.1.10
  3-dehydroquinate = 3-dehydroshikimate + H2O [RHEA:21096]
  Evidence for the pathway: by sequence model
Step 4 of 7: Shikimate dehydrogenase (NADP(+)), gene aroE (Noc_2575), UniProt Q3J818, EC 1.1.1.25
  shikimate + NADP(+) = 3-dehydroshikimate + NADPH + H(+) [RHEA:17737]
  Function: Involved in the biosynthesis of the chorismate, which leads to the biosynthesis of aromatic amino acids. Catalyzes the reversible NADPH linked reduction of 3-dehydroshikimate (DHSA) to yield shikimate (SA).
  Evidence for the pathway: by sequence model
Step 5 of 7: Shikimate kinase, gene aroK (Noc_0252), UniProt Q3JEG4, EC 2.7.1.71
  shikimate + ATP = 3-phosphoshikimate + ADP + H(+) [RHEA:13121]
  Cofactors: Mg(2+)
  Location: Cytoplasm
  Function: Catalyzes the specific phosphorylation of the 3-hydroxyl group of shikimic acid using ATP as a cosubstrate.
  Evidence for the pathway: by sequence model
Step 6 of 7: 3-phosphoshikimate 1-carboxyvinyltransferase, gene aroA (Noc_0177), UniProt Q3JEN6, EC 2.5.1.19
  3-phosphoshikimate + phosphoenolpyruvate => 5-O-(1-carboxyvinyl)-3-phosphoshikimate + phosphate [RHEA:21256]
  Location: Cytoplasm
  Evidence for the pathway: by sequence model
Step 7 of 7: Chorismate synthase, gene aroC (Noc_2938), UniProt Q3J713, EC 4.2.3.5
  5-O-(1-carboxyvinyl)-3-phosphoshikimate = chorismate + phosphate [RHEA:21020]
  Cofactors: FMNH2
  Function: Catalyzes the anti-1,4-elimination of the C-3 phosphate and the C-6 proR hydrogen from 5-enolpyruvylshikimate-3-phosphate (EPSP) to yield chorismate, which is the branch point compound that serves as the starting substrate for the three terminal pathways of aromatic amino acid biosynthesis. This reaction introduces a second double bond into the aromatic ring system.
  Evidence for the pathway: by sequence model

Pathway: chorismate biosynthesis (metabolic intermediate biosynthesis) in Nitrosococcus oceani (strain ATCC 19707 / BCRC 17464 / JCM 30415 / NCIMB 11848 / C-107).
